4-hydroxy-17beta-estradiol + UDP-alpha-D-glucuronate = 17beta-estradiol 4-O-(beta-D-glucuronate) + UDP + H(+)
Rhea reaction RHEA:53040

Left side:
- 4-hydroxy-17beta-estradiol [4-hydroxy-17β-estradiol]: CHEBI:62845; formula C18H24O3, charge 0; SMILES C[C@]12CC[C@@H]3c4ccc(O)c(O)c4CC[C@H]3[C@@H]1CC[C@@H]2O
- UDP-alpha-D-glucuronate [UDP-α-D-glucuronate(3−)]: CHEBI:58052; formula C15H19N2O18P2, charge -3; SMILES O=C([O-])[C@H]1O[C@H](OP(=O)([O-])OP(=O)([O-])OC[C@H]2O[C@@H](n3ccc(=O)[nH]c3=O)[C@H](O)[C@@H]2O)[C@H](O)[C@@H](O)[C@@H]1O
Right side:
- 17beta-estradiol 4-O-(beta-D-glucuronate) [4-hydroxy-17β-estradiol 4-O-(β-D-glucuronide)(1−)]: CHEBI:136937; formula C24H31O9, charge -1; SMILES C[C@]12CC[C@@H]3c4ccc(O)c(O[C@@H]5O[C@H](C(=O)[O-])[C@@H](O)[C@H](O)[C@H]5O)c4CC[C@H]3[C@@H]1CC[C@@H]2O
- UDP [UDP(3−)]: CHEBI:58223; formula C9H11N2O12P2, charge -3; SMILES O=c1ccn([C@@H]2O[C@H](COP(=O)([O-])OP(=O)([O-])[O-])[C@@H](O)[C@H]2O)c(=O)[nH]1
- H(+) [hydron]: CHEBI:15378; formula H, charge 1; SMILES [H+]
Reaction SMILES (left to right): [H][C@@]12CCC3=C(\C=C\C(O)=C/3O)[C@@]1([H])CC[C@]1(C)[C@@H](O)CC[C@@]21[H].O=C1C=CN([C@@H]2O[C@H](COP(=O)([O-])OP(=O)([O-])O[C@H]3O[C@H](C(=O)[O-])[C@@H](O)[C@H](O)[C@H]3O)[C@@H](O)[C@H]2O)C(=O)N1>>[H][C@@]12CCC3=C(O[C@@H]4O[C@H](C(=O)[O-])[C@@H](O)[C@H](O)[C@H]4O)/C(O)=C\C=C\3[C@@]1([H])CC[C@]1(C)[C@@H](O)CC[C@@]21[H].O=C1C=CN([C@@H]2O[C@H](COP(=O)([O-])OP(=O)([O-])[O-])[C@@H](O)[C@H]2O)C(=O)N1.[H+]
Status: approved, chemically balanced.
Gene Ontology function: GO:0015020 glucuronosyltransferase activity
Specific form of: alcohol glucuronate acceptor + UDP-alpha-D-glucuronate = a beta-D-glucuronoside + UDP + H(+) (RHEA:63692)

Enzymes curated in Swiss-Prot (6 proteins, 3 organisms):
- Homo sapiens (Human): UGT1A9, UDP-glucuronosyltransferase 1A9 (O60656; physiological direction left-to-right; experimental; PMID:15472229); UGT2B7, UDP-glucuronosyltransferase 2B7 (P16662; physiological direction left-to-right; experimental; PMID:15472229); UGT1A8, UDP-glucuronosyltransferase 1A8 (Q9HAW9; physiological direction left-to-right; experimental; PMID:15472229)
- Mus musculus (Mouse): Ugt1a9, UDP-glucuronosyltransferase 1A9 (Q62452; physiological direction left-to-right; by similarity)
- Rattus norvegicus (Rat): Ugt2b7, UDP-glucuronosyltransferase 2B7 (Q62789; physiological direction left-to-right; by similarity); Ugt1a8, UDP-glucuronosyltransferase 1A8 (Q64634; physiological direction left-to-right; by similarity)

Literature: PMID:15472229
